Left side:
- an N-acetyl-beta-D-glucosaminyl derivative [N-acetyl-β-D-glucosaminide]: CHEBI:61631; formula C8H14NO6R, charge 0; SMILES *O[C@@H]1O[C@H](CO)[C@@H](O)[C@H](O)[C@H]1NC(C)=O
- UDP-N-acetyl-alpha-D-glucosamine [UDP-N-acetyl-α-D-glucosamine(2−)]: CHEBI:57705; formula C17H25N3O17P2, charge -2; SMILES CC(=O)N[C@H]1[C@@H](OP(=O)([O-])OP(=O)([O-])OC[C@H]2O[C@@H](n3ccc(=O)[nH]c3=O)[C@H](O)[C@@H]2O)O[C@H](CO)[C@@H](O)[C@@H]1O
Right side:
- an N-acetyl-beta-D-glucosaminyl-(1->4)-N-acetyl-beta-D-glucosaminyl derivative [N-acetyl-β-D-glucosaminyl-(1→4)-N-acetyl-β-D-glucosaminide]: CHEBI:136857; formula C16H27N2O11R, charge 0; SMILES *O[C@@H]1O[C@H](CO)[C@@H](O[C@@H]2O[C@H](CO)[C@@H](O)[C@H](O)[C@H]2NC(C)=O)[C@H](O)[C@H]1NC(C)=O
- UDP [UDP(3−)]: CHEBI:58223; formula C9H11N2O12P2, charge -3; SMILES O=c1ccn([C@@H]2O[C@H](COP(=O)([O-])OP(=O)([O-])[O-])[C@@H](O)[C@H]2O)c(=O)[nH]1
- H(+) [hydron]: CHEBI:15378; formula H, charge 1; SMILES [H+]
Reaction SMILES (left to right): *O[C@@H]1O[C@H](CO)[C@@H](O)[C@H](O)[C@H]1NC(C)=O.CC(=O)N[C@H]1[C@@H](OP(=O)([O-])OP(=O)([O-])OC[C@H]2O[C@@H](N3C=CC(=O)NC3=O)[C@H](O)[C@@H]2O)O[C@H](CO)[C@@H](O)[C@@H]1O>>*O[C@@H]1O[C@H](CO)[C@@H](O[C@@H]2O[C@H](CO)[C@@H](O)[C@H](O)[C@H]2NC(C)=O)[C@H](O)[C@H]1NC(C)=O.O=C1C=CN([C@@H]2O[C@H](COP(=O)([O-])OP(=O)([O-])[O-])[C@@H](O)[C@H]2O)C(=O)N1.[H+]
Status: approved, chemically balanced.

Enzymes curated in Swiss-Prot (1 proteins, 1 organisms):
- Lymnaea stagnalis (Great pond snail) (Helix stagnalis): GNT, Beta-N-acetyl-D-glucosaminide beta-1,4-N-acetylglucosaminyl-transferase (Q09323)

Literature: PMID:7527028

These participants make up RHEA:52816: an N-acetyl-beta-D-glucosaminyl derivative + UDP-N-acetyl-alpha-D-glucosamine = an N-acetyl-beta-D-glucosaminyl-(1->4)-N-acetyl-beta-D-glucosaminyl derivative + UDP + H(+)
